Organism: Saccharomyces cerevisiae S288C
EC: 1.1.1.-, 1.1.1.9
General function: Involved in zinc ion binding
Specific function: L-iditol + NAD(+) = L-sorbose + NADH

Reactions
D-glucitol + NAD => NADH + hydron + keto-D-fructose
NAD + D-glucitol => NADH + D-Fructose + hydron
NAD + L-glucitol => NADH + hydron + L-Sorbose

Pathways
Fructose Metabolism (PW002390); Fructose and mannose metabolism (ec00051)

Metabolites
L-Iditol; NAD; NADH; L-Sorbose; NAD(+); D-glucitol; D-Fructose; L-glucitol; hydron; keto-D-fructose

Gene Ontology
Function: ion binding; cation binding; metal ion binding; transition metal ion binding; oxidoreductase activity; zinc ion binding; catalytic activity; binding
Process: oxidation reduction; metabolic process

References
PMID 8125328, PMID 8641269, PMID 17322287

Protein: Sorbitol dehydrogenase 1 (SOR1, YJR159W, UniProt P35497); also called L-iditol 2-dehydrogenase 1